A drug

[Properties]
* Formula: C25H22N6O3. HCl
* Exact mass: 490.1520
* Mol weight: 490.94

[Efficacy]
* Antineoplastic, Bruton's tyrosine kinase inhibitor

[Targets]
* BTK

[Pathways of the targets]
* Platelet activation (hsa04611)
* B cell receptor signaling pathway (hsa04662)
* Fc epsilon RI signaling pathway (hsa04664)

[Class]
* Antineoplastic
* DG01918  Tyrosine kinase inhibitor
* DG02022  BTK inhibitor

Name of this drug: Tirabrutinib hydrochloride (JAN/USAN)
KEGG drug D11070
Also called: Velexbru (TN)

[Classification]
* Anatomical Therapeutic Chemical (ATC) classification > L ANTINEOPLASTIC AND IMMUNOMODULATING AGENTS > L01 ANTINEOPLASTIC AGENTS > L01E PROTEIN KINASE INHIBITORS > L01EL Bruton's tyrosine kinase (BTK) inhibitors > L01EL06 Tirabrutinib
* Therapeutic category of drugs in Japan > 4  Agents affecting cellular function > 42  Antineoplastics > 429  Miscellaneous > 4291  Other Antitumors
* Drug groups > Antineoplastic > DG01918  Tyrosine kinase inhibitor > DG02022  BTK inhibitor > DG03266  Tirabrutinib
* Drug classes > Antineoplastic > DG02022  BTK inhibitor
* Target-based classification of drugs > Protein kinases > Non-receptor tyrosine kinases > TEC family > BTK
* New drug approvals in Japan [br08318.html] > Drugs with new active ingredients
* New drug approvals in the USA, Europe and Japan [br08328.html] > Approval dates by FDA, EMA and PMDA

[Comment]
* Therapeutic category: 4291
* ATC code: L01EL06
* Chemical structure group: DG03266
* Product (DG03266): D11070<JP>

[Cross-references]
* CAS: 1439901-97-9
* PubChem: 375581017
